Reaction: G13035 + H2O <=> G13036 + L-Iduronic acid
KEGG reaction R07813

Equation
G13035 + H2O <=> G13036 + L-Iduronic acid

Compounds
- H2O (C00001, H2O)
- L-Iduronic acid (C06472, C6H10O7)

Pathways
- Glycosaminoglycan degradation (map00531)
- Metabolic pathways (map01100)

Modules
- Heparan sulfate degradation (M00078)

Enzymes
- L-iduronidase (EC 3.2.1.76)

Orthologs
- L-iduronidase (IDUA, K01217): human IDUA
